Candidate Homo sapiens genes, from OCR of the figure and alias matching: MAP3K7, NUTF2, ST13, TULP3, SSBP2, HSBP1, TNF, TRAF2, B3GALT4, PPOX, TAB2, PLEK2, PAK4, VPS52, BIRC2, CD40, PYCARD, ATP2A2, RAN, TNFRSF10A, RRAS, FADD, TNFRSF1A, SLC22A7, RBM6, LTA, TIRAP, KLHL12, PLK2, SNX16, TNFRSF1B, TYRO3, TNFRSF12A, IKBKB, IKBKG, ACADVL, ADAR, C10orf88, CAMK2D, CCL22, CCNL2, CYBB, DUT, EGR2, FGD3, GDA, GJB6, GNA15, GPD1, GPR108, KCNIP4, MASTL, MBD2, MLX, NET1, OPHN1, PHYH, PLEKHB1, PLEKHF1, SLC19A2, SLC7A10, SNX17, TLR2, TM7SF2, TNFRSF10B, TNFRSF11A, TNFRSF25, TNFSF10, TRA, TRAPPC1, TRIM22, TROAP, ZNF443, MAP3K14, CLDN12

Caption: Contextual organization of the NFκB positive modulators. Organization was determined on the basis of follow-up screens with a series of dominant-negative mutants (TRAF2, MAP3K7, IKBKB, and IKBKG). If activation of the NFκB reporter was blocked by the dominant-negative mutant (≥ 70% average reduction), the positive modulator was considered upstream of the dominant-negative mutant. In the boxes upstream of TRAF2 and MAP3K7, green text identifies genes that were inhibited by both the TRAF2 and MAP3K7 dominant-negative mutants. In the boxes upstream of MAP3K7 and the IKK complex, red text identifies genes that were inhibited only by the IKBKB mutant. Genes identified as IKBKB specific showed ≥ 70% inhibition by the IKBKB dominant-negative mutant and <70% inhibition by the IKBKG dominant-negative mutant. In addition, IKBKB-specific genes were required to show a fivefold greater reduction in NFκB activation by the IKBKB dominant-negative mutant as compared with the IKBKG mutant. Those genes that were inhibited by both the IKBKB and IKBKG dominant-negative mutants were shown in black text. Genes that were not significantly inhibited by any of the dominant-negative mutants are listed in the lower right-hand box and were presumed to act downstream in the pathway or through an independent branch.
Paper: A functional map of NFκB signaling identifies novel modulators and multiple system controls. Thomas A Halsey, et al. Genome Biol. 2007;8(6):R104-R104. PMC2394752, F4
Pathway figure: Contextual organization of the NFKB positive modulators
